Organism: Homo sapiens
Category: Drug Action

Summary:
Levetiracetam is an oral anticonvulsant agent used as an adjunct medication to manage partial onset, myoclonic, and generalized tonic-clonic seizures in patients with epilepsy. The exact mechanism through which levetiracetam exerts its anti-epileptic effects is unclear, but is thought to be unique amongst other anti-epileptic medications. Current knowledge suggests that levetiracetam’s binding to synaptic vesicle protein 2A (SV2A) is a key driver of its action. SV2A is a membrane-bound protein that is found on synaptic vesicles and is ubiquitous throughout the CNS - it appears to play a role in vesicle exocytosis and in the modulation of synaptic transmission by increasing the available number of secretory vesicles available for neurotransmission. Stimulation of pre-synaptic SV2A by levetiracetam may inhibit neurotransmitter release, but this action does not appear to affect normal neurotransmission. This has led to the suggestion that levetiracetam exclusively modulates the function of SV2A only under pathophysiological conditions. Levetiracetam can also inhibit the N-type voltage gated calcium channel in the presynaptic membrane. This prevents the influx of calcium ions into the presynaptic neurons. Calcium is also responsible for triggering the release of glutamate via exocytosis. Lower levels of calcium in the presynaptic neuron, decreases neurotransmitter release. By inhibiting the release of excitatory neurotransmitters like glutamate, the activation of excitatory receptors such a AMPA and NMDA glutamate receptors are reduced. These receptors allow the influx of cations like sodium and calcium ions into the post-synaptic cell when activated. Cation influx would ultimately lead to depolarization and excitation of the post synaptic neuron. If there is less glutamate released into the synapse, less AMPA and NMDA receptors are activated and the post synaptic neurons are less likely to become depolarized. Levetiracetam has also been shown to indirectly affect GABAergic neurotransmission (despite having no direct effect on GABAergic or glutamatergic receptors). The most common side effects of levetiracetam are neurobehavioral, like somnolence, fatigue, mood swings, headache, agitation, irritability, aggression, depression, memory loss, confusion, paresthesia, the decline in cognition and increased suicide risk. Most of the time, side effects are mild. About 1% of patients experience serious side effects like psychosis, hallucinations, and suicidal thoughts. These side effects are more common in the first month of treatment but can develop during treatment and improve once the drug is discontinued. Dose reduction is associated with improvement in behavioral problems.

Proteins:
Synaptic vesicle glycoprotein 2A (SV2A, Q7L0J3); Voltage-dependent N-type calcium channel subunit alpha-1B (CACNA1B, Q00975); Voltage-dependent calcium channel subunit alpha-2/delta-2 (CACNA2D2, Q9NY47); Voltage-dependent L-type calcium channel subunit beta-4 (CACNB4, O00305); Voltage-dependent L-type calcium channel subunit beta-1 (CACNB1, Q02641); Glutamate [NMDA] receptor subunit epsilon-1 (GRIN2A, Q12879); Glutamate [NMDA] receptor subunit zeta-1 (GRIN1, Q05586); Glutamate [NMDA] receptor subunit epsilon-3 (GRIN2C, Q14957); Glutamate [NMDA] receptor subunit epsilon-2 (GRIN2B, Q13224); Glutamate [NMDA] receptor subunit epsilon-4 (GRIN2D, O15399); Glutamate [NMDA] receptor subunit 3A (GRIN3A, Q8TCU5); Glutamate [NMDA] receptor subunit 3B (GRIN3B, O60391); Vesicular glutamate transporter 3 (SLC17A8, Q8NDX2); Sodium channel protein type 2 subunit alpha (SCN2A, Q99250); Sodium channel subunit beta-2 (SCN2B, O60939); Sodium channel subunit beta-1 (SCN1B, Q07699); Transporter; Glutaminase

Genes in the diagram:
GRIA1, GRIA2

Compounds and other labels in the diagram:
Ammonium; Calcium; L-Glutamine; Levetiracetam; Sodium; Water

References:
PMID 29126136, PMID 29763065, PMID 15301575, PMID 18674745, PMID 12151341, PMID 14702039, PMID 11245985, PMID 12610651, PMID 16417554

Pathway: Levetiracetam Action Pathway (New) (SMP0126676, PW128280)